Reaction: H+ + NADPH + 1-Fluoro-1-deoxy-D-xylulose 5-phosphate <-> NADP+ + 2-C-Fluoromethyl-D-erythritol 4-phosphate (SABIO-RK)

Escherichia coli: 1-deoxy-D-xylulose-5-phosphate reductoisomerase (EC 1.1.1.267), dxr (P45568). Source: Synthesis and evaluation of 1-deoxy-D-xylulose 5-phosphoric acid analogues as alternate substrates for methylerythritol phosphate synthase (PMID 15760175).
  NADPH + 1-Fluoro-1-deoxy-D-xylulose 5-phosphate + H+ => 2-C-Fluoromethyl-D-erythritol 4-phosphate + NADP+; cofactor Mg2+; rate law Michaelis-Menten; recombinant; pH 7.6, 37 °C; concentration(unknown compound) 2e-09 M, Km(1-Fluoro-1-deoxy-D-xylulose 5-phosphate) 0.000227 M, kcat/Km(1-Fluoro-1-deoxy-D-xylulose 5-phosphate) 1.7e+05 M^-1 s^-1, concentration(NADPH) 0.00015 M, kcat 38 s^-1
Escherichia coli: 1-deoxy-D-xylulose-5-phosphate reductoisomerase (EC 1.1.1.267), dxr (P45568). Source: Mechanistic studies with 2-C-methyl-D-erythritol 4-phosphate synthase from Escherichia coli (PMID 15938625).
  H+ + NADPH + 1-Fluoro-1-deoxy-D-xylulose 5-phosphate => 2-C-Fluoromethyl-D-erythritol 4-phosphate + NADP+; rate law Michaelis-Menten; recombinant; pH 7.6, 37 °C; concentration(unknown compound) 2e-09 M, kcat 37 ± 2 s^-1, Km(1-Fluoro-1-deoxy-D-xylulose 5-phosphate) 0.000227 ± 2.5e-05 M, concentration(1-Fluoro-1-deoxy-D-xylulose 5-phosphate) 0 to 0.0025 M, concentration(NADPH) 0.00015 M, kcat/Km(1-Fluoro-1-deoxy-D-xylulose 5-phosphate) 1.62e+05 ± 2000 M^-1 s^-1
  H+ + 1-Fluoro-1-deoxy-D-xylulose 5-phosphate + NADPH => 2-C-Fluoromethyl-D-erythritol 4-phosphate + NADP+; rate law Stopped-flow; recombinant; pH 7.6, 37 °C; concentration(1-Fluoro-1-deoxy-D-xylulose 5-phosphate) 0 to 0.0025 M, kcat 60.78 ± 0.2833 s^-1, Km(1-Fluoro-1-deoxy-D-xylulose 5-phosphate) 0.00023 ± 3e-05 M, concentration(unknown compound) 5e-05 M, kcat/Km(1-Fluoro-1-deoxy-D-xylulose 5-phosphate) 2.667e+05 M^-1 s^-1, concentration(NADPH) 2e-05 M